EC 3.4.21.6: coagulation factor Xa (BRENDA) (part 8 of 18)
Reaction: selective cleavage of Arg-/-Thr and then Arg-/-Ile bonds in prothrombin to form thrombin

Inhibitors (-) (continued):
- antithrombin III (AT3, a member of the serpin superfamily of protease inhibitors, X-ray crystal structure-based simulations of AT3/FXa, PDB code 2GD4, overview); Homo sapiens [Chandrasekaran 2009]
- antithrombin mutant HAT/Proth-1 (mutant of human antithrombin possessing factor Xa-cleavage site 1 from human thrombin, recombinant from expression in inhuman 293 cells, inactivation of factor Xa is 3-4fold more effective that with mutant HAT/Proth-2, increased inactivation by heparin and 300-500fold by pentasaccharide fragment of heparin); Homo sapiens [Rezaie 2001]
- antithrombin mutant HAT/Proth-2 (mutant of human antithrombin possessing factor Xa-cleavage site 2 from human thrombin, recombinant from expression in inhuman 293 cells, increased inactivation by heparin and 300-500fold by pentasaccharide fragment of heparin); Homo sapiens [Rezaie 2001]
- AP'4 (nonapeptide comprising amino acids 323-331 of factor Va, strong, inhibition of prothrombinase activity, noncompetitive with respect to prothrombin, inhibition mechanism); Homo sapiens [Kalafatis 2002]
- apixaban; Homo sapiens, Canis lupus familiaris, Rattus norvegicus [Smallheer 2008, Wong 2008b, Quan 2010, Ishihara 2015, Yang 2015, Verhoef 2017]
- apixaban (a direct oral factor Xa inhibitor); Homo sapiens [Steffel 2009]
- apixaban (a direct, oral applicable, selective factor Xa inhibitor and activated prothrombinase, reversible and potent inhibition of both free and cell bound factor Xa. It has low potential for drug-drug interactions and is predominantly eliminated through metabolic pathways and non-renal mechanisms); Homo sapiens [Roser-Jones 2010]
- apixaban (an oral, direct, and highly selective factor Xa inhibitor in late-stage clinical development for the prevention and treatment of thromboembolic diseases. Evaluation of the metabolic drug-drug interaction potential of apixaban in vitro, overview. Apixaban shows a slow metabolic turnover in incubations of human liver microsomes with formation of O-demethylation and hydroxylation products as prominent in vitro metabolites); Homo sapiens [Wang 2010]
- apixaban (efficacy and safety in oral application, overview); Homo sapiens [Perzborn 2009]
- apixaban (highly selective inhibitor); Homo sapiens, Mus musculus [Gera 2018]
- apixaban (i.e. BMS-562247); Homo sapiens [Zikria 2009]
- apixaban (i.e. BMS-562247 or 1-(4-methoxyphenyl)-7-oxo-6-[4-(2-oxopiperidin-1-yl)phenyl]-4,5-dihydropyrazolo[5,4-c]pyridine-3-carboxamide. Metabolism, pharmacokinetics and pharmacodynamics of the factor Xa inhibitor apixaban. Oxidative metabolism of radiolabeled apixaban by liver microsomes is approximately 20times faster in rabbits than in rats or humans. Prominant metabolites are O-demethyl apixaban, O-demethyl apixaban glucuronide and O-demethyl apixaban sulfate, metabolic profiles, overview); Oryctolagus cuniculus [Zhang 2010]
- apixaban (i.e. BMS-562247, a small molecule able to inhibit in a selective and reversible manner the active site of both free and prothrombinase-bound factor Xa, requires oraladministration, bleeding rates of 0.69%); Homo sapiens [Imberti 2009]
- apixaban (i.e. BMS-562247-1, a xaban, specific for factor Xa); Homo sapiens [de Candia 2009a]
- apixaban (inhibitor does not alter platelet aggregation to ADP, gamma-thrombin, and collagen); Homo sapiens [Wong 2008b]
- apixaban (inhibitor does not alter platelet aggregation to ADP, gamma-thrombin, and collagen. In vivo, apixaban is effective in the prevention of experimental thrombosis at doses that preserve hemostasis); Oryctolagus cuniculus [Wong 2008b]
- apixaban (study on use for prevention of arterial thrombosis in rabbit models of electrically induced carotid artery thrombosis and cuticle bleeding time. Addition of aspirin to apixaban significally reduces the thrombus weight with no significant increase in bleeding time. Addition of aspirin and apixaban to clopidogrel produces a further significant reduction in thrombus weight. Combination of clopidogrel and aspirin with apixaban produces a significant but moderate 2.1fold increase in bleeding time); Oryctolagus cuniculus [Wong 2008a]
- Aprotinin (95% inhibition of factor Xa and 2% inhibition of prothrombinase complex activity at 10 U/ml); Mus musculus [Chan 2002]
- atrial polypeptide (promotes factor Xa-antithrombin III complex formation when preincubated with antithrombin III, or when added within 1 min to factor Xa/antithrombin III mixtures. It promotes transformation of free factor Xaalpha into factor Xabeta); Homo sapiens [Coggin 2008]
- Bauhinia ungulata factor Xa inhibitor (i.e. BuXI, specific Kunitz-type inhibitor of factor Xa, methionine residues at the active site of the inhibitor are involved in the inhibition mechanism, oxidized protein does no longer inhibit factor Xa); Homo sapiens [Oliva 2003]
- betrixaban; Homo sapiens [Turpie 2009, Yang 2015]
- betrixaban (a xaban, specific for factor Xa; i.e. PRT-054021); Homo sapiens [de Candia 2009a]
- betrixaban (efficacy and safety in oral application, overview); Homo sapiens [Perzborn 2009]
- BIBM1015 (4-(1-methyl-benzimidazole-based inhibitor)); Homo sapiens [Nar 2001]
- BIBR1109 (4-(1-methyl-benzimidazole-based inhibitor)); Homo sapiens [Nar 2001]
- BIBT0871 (possesses a 1-methyl-benzimidazole scaffold placing the methyl substitutent into the S2-subsite, pyridinyl moiety interacts with F174, binding structure); Homo sapiens [Nar 2001]
- bivalirudin (intravenously applicated inhibitor); Homo sapiens [Steffel 2009]
- BMS-740808; Homo sapiens [Pinto 2006]
- Bovine pancreatic trypsin inhibitor (factor Xa-trypsin hybrid mutants); Homo sapiens [Lorentsen 2003]
- Ca2+ (presence of heparin enhances inhibition by protein inhibitor C up to 42fold in the presence of a physiological Ca2+ concentration. In the absence of Ca2+, no enhancement of inhibition is observed); Homo sapiens [Sun 2009]
- Ca2+ (the strength of the dimer interaction is strongly Ca2+-concentration-dependent, such that significant dimer forms in solution only at or above 5 mM Ca2+); Homo sapiens [Chattopadhyay 2009]
- choline (positively linked to Na+ binding); Homo sapiens [Monnaie 2000]
- CI-1031 (i.e. ZK-807834, small molecule direct inhibitor of facor Xa); Homo sapiens [Leadley 2001b]
- CI-1031 (i.e. ZK-807834, small molecule direct inhibitor of facor Xa, prevention of thrombosis when administered in vivo); Canis lupus familiaris [Leadley 2001b]
- coronary-dilatory hypothalamic neurohormone C (incubation with factor Xa and antithrombin III results in a decrease in total complex formation, a decrease in modified antithrombin III, a decrease in factor Xagamma and little change in the ratio of free factor Xaalpha to factor Xabeta. Neurohormone C retards the hydrolysis of the factor Xa/antithrombin III complexes which forms free factor Xa and modified antithrombin III); Homo sapiens [Coggin 2008]
- cycloheximide (61% inhibition at 0.01 mg/ml after 3 h, complete inhibition after 20 h); Mus musculus [Pejler 2000]
- D13R; Homo sapiens [Kalafatis 2003]
- dabigatran etexilate (i.e. Rendix, Pradaxa); Homo sapiens [Zikria 2009]
- dansyl-Glu-Gly-Arg; Homo sapiens [Norstrom 2006]
- darexaban; Homo sapiens [Ishihara 2015, Yang 2015]
- DEGR-chloromethyl ketone (inactivation); Bos taurus, Homo sapiens [Daubie 2006]
- diisopropylfluorophosphate; Bos taurus [Robinson 1980, Elmore 1973, Fujikawa 1972]
- diisopropylfluorophosphate (2.5 mM: 10% inhibition of factor Xa and 95% inhibition of prothrombinase complex activity, 10 mM: 90% inhibition of factor Xa and 95% inhibition of prothrombinase complex activity); Mus musculus [Chan 2002]
- DPC-423; Homo sapiens [de Candia 2009a]
- DPC423; Homo sapiens [Fevig 2006, Pinto 2006, Smallheer 2008, Quan 2010, Ishihara 2015]
- DX-9065a; Homo sapiens [de Candia 2009a]
- DX-9065a (a direct FXa inhibitor); Homo sapiens [Pinto 2010]
- DX-9065a (a low-molecular selective fXa inhibitor); Homo sapiens [Nagata 2007]
- DX-9065a (competitive, factor Xa); Homo sapiens [Gould 2005]
- DX-9065a (fast-binding inhibitor); Homo sapiens [Chu 2000]
- DX-9065a (i.e. (2S)-2[4-[[(3S)-1-acetimidoyl-3-pyrrolidinyl]oxy]phenyl]-3-(7-amidino-2-naphthyl) propanoic acid hydrochloride pentahydrate, a specific factor Xa inhibitor, DX-9065a treatment significantly ameliorated proteinuria in vivo in rats with a significant reduction in the size of glomeruli, the total number of glomerular cells, and crescent formation, as well as abolishing the phosphorylation of p44/42 MAP kinase on day 8); Rattus norvegicus [Nomura 2007]
- DX-9065a (inhibits factor Xa increased thymidine incorporation in mesangial cells, inhibits activation of extracellular regulated kinase in mesangial cells); Homo sapiens [Tanaka 2005]
- DX-9065a (synthetic selective inhibitor of coagulation factor Xa strongly inhibits thrombin generation without affecting initial thrombin forming time necessary for platelet activation in hemostasis); Homo sapiens [Ieko 2004]
- DX9065a (requires system administration); Homo sapiens [Imberti 2009]
- DX9065a (small, potent and selective direct inhibitor of fXa, prevents thrombosis in vivo); Homo sapiens [Leadley 2001b]
- edoxaban; Homo sapiens, Mus musculus [Ishihara 2015, Oe 2016, Yang 2015, Verhoef 2017]
- edoxaban (a xaban, specific for factor Xa; i.e. DU-176b); Homo sapiens [de Candia 2009a]
- edoxaban (efficacy and safety in oral application, overview); Homo sapiens [Perzborn 2009]
- EDTA; Canis lupus familiaris, Homo sapiens, Oryctolagus cuniculus [Chu 2001]
- EDTA (complete inhibition at 10 mM); Mus musculus [Pejler 2000]
- EGRCK; Pseudonaja textilis [Lechtenberg 2013]
- eisenstasin (protein inhibitor isolated from the midgut of Eisenia andrei); Homo sapiens [Joo 2009]
- endogeneous polypeptide inhibitor (8.8fold purification of a 15 kDa polypeptide inhibitor from nymphs of camel tick Hyalomma dromedarii, with potent antocoagulant properties, specific for factor Xa compared to other serine proteases, binds 2 sites of factor Xa, uncompetitive, inhibits blood coagulation, 329 U/mg, complete inhibition by 2 inhibitor units); Camelus bactrianus [Ibrahim 2001]
- enoxaparin (increases the inhibitory effect of abciximab and eptifibatide); Homo sapiens [Li 2000]
- epi-N-[(1R,2S,5S)-2-[[(5-chloroindol-2-yl)carbonyl]amino]-5-(dimethylcarbamoyl)cyclohexyl]-5-methyl-4,5,6,7-tetrahydrothiazolo[5,4-c]pyridine-2-carboxamide hydrochloride (3fold less anticoagulant activity than stereoisomer N-[(1R,2S,5S)-2-[[(5-chloroindol-2-yl)carbonyl]amino]-5-(dimethylcarbamoyl)cyclohexyl]-5-methyl-4,5,6,7-tetrahydrothiazolo[5,4-c]pyridine-2-carboxamide hydrochloride); Homo sapiens [Nagata 2009]
- eptifibatide (glycoprotein IIb/IIIa receptor-antagonist, 13.5% inhibition at 0.333 mM in absence of heparin, 38% inhibition at 0.14 mM in presence of heparin 1 U/ml); Homo sapiens [Li 2000]
- eribaxaban (efficacy and safety in oral application, overview); Homo sapiens [Perzborn 2009]
- ethyl (4-[[(5-chloro-1H-indol-2-yl)carbonyl]amino]-3-[[(5-methyl-4,5,6,7-tetrahydro[1,3]thiazolo[5,4-c]pyridin-2-yl)carbonyl]amino]phenyl)acetate; Homo sapiens [Yoshikawa 2011]
- ethyl 1-(4-methoxyphenyl)-7-oxo-6-[2'-(pyrrolidin-1-ylmethyl)biphenyl-4-yl]-6,7-dihydro-1H-pyrazolo[4,3-d]pyrimidine-3-carboxylate; Homo sapiens [Fevig 2006]
- ethyl 2-(4-[[(5-chloro-1H-indol-2-yl)carbonyl]amino]-3-[[(5-methyl-4,5,6,7-tetrahydro[1,3]thiazolo[5,4-c]pyridin-2-yl)carbonyl]amino]phenyl)-2-methylpropanoate; Homo sapiens [Yoshikawa 2011]
- ethyl 2-(4-[[(5-chloro-1H-indol-2-yl)carbonyl]amino]-3-[[(5-methyl-4,5,6,7-tetrahydro[1,3]thiazolo[5,4-c]pyridin-2-yl)carbonyl]amino]phenyl)propanoate; Homo sapiens [Yoshikawa 2011]
- ethyl 3-[[(5-chloro-1H-indol-2-yl)carbonyl]amino]-4-[[(5-methyl-4,5,6,7-tetrahydro[1,3]thiazolo[5,4-c]pyridin-2-yl)carbonyl]amino]benzoate; Homo sapiens [Yoshikawa 2011]
- ethyl 4-[[(5-chloro-1H-indol-2-yl)carbonyl]amino]-3-[[(5-methyl-4,5,6,7-tetrahydro[1,3]thiazolo[5,4-c]pyridin-2-yl)carbonyl]amino]benzoate; Homo sapiens [Yoshikawa 2011]
- ethyl 6-(2'-hydroxybiphenyl-4-yl)-1-(4-methoxyphenyl)-7-oxo-6,7-dihydro-1H-pyrazolo[4,3-d]pyrimidine-3-carboxylate; Homo sapiens [Fevig 2006]
- ethyl 6-[3-fluoro-2'-(pyrrolidin-1-ylmethyl)biphenyl-4-yl]-1-(4-methoxyphenyl)-7-oxo-6,7-dihydro-1H-pyrazolo[4,3-d]pyrimidine-3-carboxylate; Homo sapiens [Fevig 2006]
- ethyl N-[(1R)-1-cyclohexyl-2-[(2S)-2-[[4-(N'-hydroxycarbamimidoyl)benzyl]carbamoyl]azetidin-1-yl]-2-oxoethyl]glycinate; Homo sapiens [Pinto 2010]
- ethyl N-[(2-[[(4-[N'-[(hexyloxy)carbonyl]carbamimidoyl]phenyl)amino]methyl]-1-methyl-1H-benzimidazol-5-yl)carbonyl]-N-(pyridin-2-yloxy)-b-alaninate; Homo sapiens [de Candia 2009a]
- ethyl N-[(2-[[(4-[N'-[(hexyloxy)carbonyl]carbamimidoyl]phenyl)amino]methyl]-1-methyl-1H-benzimidazol-5-yl)carbonyl]-N-pyridin-2-yl-b-alaninate; Homo sapiens [Pinto 2010]
- ethyl N-[1-cyclohexyl-2-[2-([2-[4-(N'-hydroxycarbamimidoyl)phenyl]ethoxy]carbamoyl)azetidin-1-yl]-2-oxoethyl]glycinate; Homo sapiens [de Candia 2009a]
- ethyl-(4-(2-oxopyridin-1(2H)-yl)benzamido)-3-(3,4,5-trimethoxybenzamido)benzoate; Homo sapiens [Yang 2015]
- factor Va peptide (factor Va amino acid residues 697-709, i.e. D13R, competitive inhibition of prothrombinase activity with respect to prothrombin, inhibition mechanism); Homo sapiens [Kalafatis 2003]
- fidexaban (a direct FXa inhibitor); Homo sapiens [Pinto 2010]
- fondaparinux (an indirect factor Xa inhibitor); Homo sapiens [Steffel 2009]
- fondaparinux sodium (a direct FXa inhibitor); Homo sapiens [Pinto 2010]
- FPR-prothrombin (i.e. prothrombin specifically active site-labeled with D-Phe-Pro-Arg-CH2Cl, acts as a competitive inhibitor of prothrombin activation. The inhibitory effect of FPR-ProT increases with decreasing phospholipid concentration, with a 5fold decrease in the FPR-ProT concentration required for 50% inhibition at 0.002 mM phospholipid compared with that at 0.030 mM); Homo sapiens [Kroh 2011]
- fucoidan (brown algae sulfated polysaccharide from Fucus evanescens. Deacetylation of fucoidan does not alter its inhibitory capacities, while purification from protein and polyphenols reduces inhibitory effects. depolymerization of fucoidan increases inhibitory activity); Oryctolagus cuniculus [Lapikova 2008]
- FXV673 (small molecule direct inhibitor of facor Xa); Homo sapiens [Leadley 2001b]
- FXV673 (small molecule direct inhibitor of facor Xa, prevention of thrombosis when administered in vivo); Canis lupus familiaris [Leadley 2001b]
- HD1-22 (bivalent fusion aptamer consisting of 15-base spanning DNA aptamer HD1 which specifically inhibits the procoagulant functions of thrombin, and aptamer HD22 which binds to exosite 2 of thrombin, interconnected by a poly-dA linker. Aptamer HD1-22 binds to (pro)exosite 1 of prothrombin and inhibits the prothrombinase activity nearly 2fold better than HD1. The anticoagulant activities of HD1-22 are fully reversed by addition of antidote-oligodeoxynucleotides); Homo sapiens [Mueller 2008]
- heparin (alos induces thrombocytopenia); Homo sapiens [Leadley 2001b]
- heparin (highly increases the inhibitory effects of glycoprotein IIb/IIIa receptor-antagonists); Homo sapiens [Li 2000]
- heparin (inhibition via complex formation with and modulation of the activity of thrombin); Homo sapiens [Nar 2001]
- heparin pentasaccharide; Homo sapiens [Leadley 2001b]
- hir54-65(SO3+) (C-terminal fragment of hirudin. Inhibition of the rate of cleavage at residues R320 of prethrombin 2, thrombin formation, and the activation of prethrombin 2 by prothrombinase); Homo sapiens [Bukys 2008]
- idrabiotaparinux (i.e. SSR126517E, an indirect factor Xa inhibitor); Homo sapiens [Steffel 2009]
- idrabiotaparinux sodium (a direct FXa inhibitor); Homo sapiens [Pinto 2010]
- idraparinux (a synthetic pentasaccharide and long-acting, indirect, specific antithrombin-dependent factor Xa inhibitor, population pharmacokinetic modelling and analysis from phase III clinical trials, investigation in the treatment and prevention of thromboembolic events); Homo sapiens [Veyrat-Follet 2009]
- idraparinux (an indirect factor Xa inhibitor); Homo sapiens [Steffel 2009]
- idraparinux sodium (a direct FXa inhibitor); Homo sapiens [Pinto 2010]
- JTV-803 (synthetic selective inhibitor of coagulation factor Xa strongly inhibits thrombin generation without affecting initial thrombin forming time necessary for platelet activation in hemostasis); Homo sapiens [Ieko 2004]
- lepiprudin; Homo sapiens [Steffel 2009]
- LY-517717 (a xaban, specific for factor Xa); Homo sapiens [de Candia 2009a]
- LY517717 (a direct factor Xa inhibitor, requires oraladministration, with an oral bioavailability of 25-82%. LY517717 is apparently primarily cleared via a gastrointestinal route); Homo sapiens [Imberti 2009]
- LY517717 (efficacy and safety in oral application, overview); Homo sapiens [Perzborn 2009]
- m-(o-(2-chloro-5-fluorosulfonylphenylureido)phenoxybutoxy)benzamidine; Bos taurus [Robinson 1980]
- methyl (2R,3R)-2-(3-carbamimidoylbenzyl)-3-([[4-(1-oxidopyridin-4-yl)benzoyl]amino]oxy)butanoate; Homo sapiens [de Candia 2009a]
- methyl (2R,3R)-2-(3-carbamimidoylbenzyl)-3-{[(3',4'-dimethoxybiphenyl-4-yl)carbonyl]amino}butanoate trifluoroacetate (i.e. RPR208566, highly specific); Homo sapiens [Heran 2000]
- methyl (2R,3R)-2-(3-carbamimidoylbenzyl)-3-{[(3',4'-dimethoxybiphenyl-4-yl)carbonyl]amino}butanoate trifluoroacetate (i.e. RPR208566, inhibits thrombus formation in the rat artery model, highly specific); Rattus norvegicus [Heran 2000]
- methyl (3-[[(5-chloro-1H-indol-2-yl)carbonyl]amino]-4-[[(5-methyl-4,5,6,7-tetrahydro[1,3]thiazolo[5,4-c]pyridin-2-yl)carbonyl]amino]phenoxy)acetate; Homo sapiens [Yoshikawa 2011]
- methyl (4-[[(5-chloro-1H-indol-2-yl)carbonyl]amino]-3-[[(5-methyl-4,5,6,7-tetrahydro[1,3]thiazolo[5,4-c]pyridin-2-yl)carbonyl]amino]phenoxy)acetate; Homo sapiens [Yoshikawa 2011]
- methyl 2-(4-[[(5-chloro-1H-indol-2-yl)carbonyl]amino]-3-[[(5-methyl-4,5,6,7-tetrahydro[1,3]thiazolo[5,4-c]pyridin-2-yl)carbonyl]amino]phenoxy)-2-methylpropanoate; Homo sapiens [Yoshikawa 2011]
- methyl 2-(4-[[(5-chloro-1H-indol-2-yl)carbonyl]amino]-3-[[(5-methyl-4,5,6,7-tetrahydro[1,3]thiazolo[5,4-c]pyridin-2-yl)carbonyl]amino]phenoxy)propanoate; Homo sapiens [Yoshikawa 2011]
- methyl 2-[6-[2'-[(dimethylamino)methyl]biphenyl-4-yl]-7-oxo-3-(trifluoromethyl)-4,5,6,7-tetrahydro-1H-pyrazolo[3,4-c]pyridin-1-yl]benzenesulfinate; Homo sapiens [Pinto 2006]
- methyl 3'-fluoro-4'-(3-[[(3-methoxyphenyl)sulfonyl]methyl]-2-oxopiperidin-1-yl)biphenyl-2-sulfinate; Homo sapiens [Smallheer 2008]
- methyl 3'-fluoro-4'-(3-[[(4-fluorophenyl)sulfonyl]methyl]-2-oxopiperidin-1-yl)biphenyl-2-sulfinate; Homo sapiens [Smallheer 2008]
- methyl 3'-fluoro-4'-(3-[[(4-methoxyphenyl)sulfonyl]amino]-2-oxopiperidin-1-yl)biphenyl-2-sulfinate; Homo sapiens [Smallheer 2008]
- methyl 3'-fluoro-4'-(3-[[(5-isoxazol-3-ylthiophen-2-yl)sulfonyl]methyl]-2-oxopiperidin-1-yl)biphenyl-2-sulfinate; Homo sapiens [Smallheer 2008]
- methyl 3'-fluoro-4'-([[1-(4-methoxyphenyl)-3-(trifluoromethyl)-1H-pyrazol-5-yl]carbonyl]amino)biphenyl-2-sulfinate; Homo sapiens [Fevig 2006]
- methyl 3'-fluoro-4'-[2-oxo-3-[(phenylsulfonyl)methyl]piperidin-1-yl]biphenyl-2-sulfinate; Homo sapiens [Smallheer 2008]
- methyl 3'-fluoro-4'-[2-oxo-3-[(quinolin-3-ylsulfonyl)methyl]piperidin-1-yl]biphenyl-2-sulfinate; Homo sapiens [Smallheer 2008]
- methyl 3'-fluoro-4'-[2-oxo-3-[(quinolin-6-ylsulfonyl)methyl]piperidin-1-yl]biphenyl-2-sulfinate; Homo sapiens [Smallheer 2008]
- methyl 3'-fluoro-4'-[3-(4-methoxyphenoxy)-2-oxopiperidin-1-yl]biphenyl-2-sulfinate; Homo sapiens [Smallheer 2008]
- methyl 3'-fluoro-4'-[3-([[4-(iminomethyl)phenyl]sulfonyl]methyl)-2-oxopiperidin-1-yl]biphenyl-2-sulfinate; Homo sapiens [Smallheer 2008]
- methyl 3'-fluoro-4'-[3-(iminomethyl)-1-(4-methoxyphenyl)-5,7-dioxo-1,4,5,7-tetrahydro-6H-pyrazolo[4,3-d]pyrimidin-6-yl]biphenyl-2-sulfinate; Homo sapiens [Fevig 2006]
- methyl 3'-fluoro-4'-[3-[(1H-indazol-6-ylsulfamoyl)methyl]-2-oxopiperidin-1-yl]biphenyl-2-sulfinate; Homo sapiens [Smallheer 2008]
- methyl 3'-fluoro-4'-[3-[(4-methoxyphenyl)amino]-2-oxopiperidin-1-yl]biphenyl-2-sulfinate; Homo sapiens [Smallheer 2008]
- methyl 3-(3-carbamimidoylphenyl)-5-[(4-carbamimidoylphenyl)carbamoyl]-4,5-dihydro-1,2-oxazole-5-carboxylate; Homo sapiens [Pinto 2010]
- methyl 3-(4-[[(5-chloro-1H-indol-2-yl)carbonyl]amino]-3-[[(5-methyl-4,5,6,7-tetrahydro[1,3]thiazolo[5,4-c]pyridin-2-yl)carbonyl]amino]phenoxy)-2,2-dimethylpropanoate; Homo sapiens [Yoshikawa 2011]
- methyl 3-[3-[amino(imino)methyl]phenyl]-5-[4-[amino(imino)methyl]phenyl]pentanoate; Bos taurus [Sperl 2000]
- methyl 3-[[(5-chloro-1H-indol-2-yl)carbonyl]amino]-4-[[(5-methyl-4,5,6,7-tetrahydro[1,3]thiazolo[5,4-c]pyridin-2-yl)carbonyl]amino]butanoate; Homo sapiens [Yoshikawa 2011]
- methyl 4'-(3-[[(2,5-dichlorophenyl)sulfonyl]methyl]-2-oxopiperidin-1-yl)-3'-fluorobiphenyl-2-sulfinate; Homo sapiens [Smallheer 2008]
- methyl 4'-(3-[[(3,4-dichlorophenyl)sulfonyl]methyl]-2-oxopiperidin-1-yl)-3'-fluorobiphenyl-2-sulfinate; Homo sapiens [Smallheer 2008]
- methyl 4'-(3-[[(3,4-difluorophenyl)sulfonyl]methyl]-2-oxopiperidin-1-yl)-3'-fluorobiphenyl-2-sulfinate; Homo sapiens [Smallheer 2008]
- methyl 4'-(3-[[(3,5-dichlorophenyl)sulfonyl]methyl]-2-oxopiperidin-1-yl)-3'-fluorobiphenyl-2-sulfinate; Homo sapiens [Smallheer 2008]
- methyl 4'-(3-[[(3-chlorophenyl)sulfonyl]methyl]-2-oxopiperidin-1-yl)-3'-fluorobiphenyl-2-sulfinate; Homo sapiens [Smallheer 2008]
- methyl 4'-(3-[[(4-chloro-6-methyl-1-benzothiophen-2-yl)sulfonyl]methyl]-2-oxopiperidin-1-yl)-3'-fluorobiphenyl-2-sulfinate; Homo sapiens [Smallheer 2008]
- methyl 4'-(3-[[(4-chlorophenyl)sulfonyl]methyl]-2-oxopiperidin-1-yl)-3'-fluorobiphenyl-2-sulfinate; Homo sapiens [Smallheer 2008]
- methyl 4'-(3-[[(4-ethylphenyl)sulfonyl]methyl]-2-oxopiperidin-1-yl)-3'-fluorobiphenyl-2-sulfinate; Homo sapiens [Smallheer 2008]
- methyl 4'-(3-[[(5-chlorothiophen-2-yl)sulfonyl]methyl]-2-oxopiperidin-1-yl)-3'-fluorobiphenyl-2-sulfinate; Homo sapiens [Smallheer 2008]
- methyl 4'-(3-[[(6-chloronaphthalen-2-yl)sulfonyl](2-[[2-(diethylamino)ethyl](methyl)amino]-2-oxoethyl)amino]-2-oxopiperidin-1-yl)-3'-fluorobiphenyl-2-sulfinate; Homo sapiens [Smallheer 2008]
- methyl 4'-(3-[[(6-chloronaphthalen-2-yl)sulfonyl](2-[[2-(dimethylamino)ethyl](methyl)amino]-2-oxoethyl)amino]-2-oxopiperidin-1-yl)-3'-fluorobiphenyl-2-sulfinate; Homo sapiens [Smallheer 2008]
- methyl 4'-(3-[[(6-chloronaphthalen-2-yl)sulfonyl](2-[[2-(dimethylamino)ethyl]amino]-2-oxoethyl)amino]-2-oxopiperidin-1-yl)-3'-fluorobiphenyl-2-sulfinate; Homo sapiens [Smallheer 2008]
- methyl 4'-(3-[[(6-chloronaphthalen-2-yl)sulfonyl](3-hydroxypropyl)amino]-2-oxopiperidin-1-yl)-3'-fluorobiphenyl-2-sulfinate; Homo sapiens [Smallheer 2008]

References:
[Robinson 1980] Robinson, D.J.; Furie, B.; Furie, B.C.; Bing, D.H. Active site of bovine factor Xa. Characterization using substituted benzamidines as competitive inhibitors and affinity-labeling reagents (1980), J. Biol. Chem., 255, 2014-2021.
[Elmore 1973] Elmore, D.T. The enzymic properties of thrombin and factor Xa (1973), Biochem. Soc. Trans., 1, 1191-1194.
[Fujikawa 1972] Fujikawa, K.; Legaz, M.E.; Davie, E.W. Bovine factor X 1 (Stuart factor). Mechanism of activation by protein from Russell s viper venom (1972), Biochemistry, 11, 4892-4899.
[Monnaie 2000] Monnaie, D.; Arosio, D.; Griffon, N.; Rose, T.; Rezaie, A.R.; Di Cera, E. Identification of a binding site for quaternary amines in factor Xa (2000), Biochemistry, 39, 5349-5354.
[Kalafatis 2002] Kalafatis, M.; Beck, D.O. Identification of a binding site for blood coagulation factor Xa on the heavy chain of factor Va. Amino acid residues 323-331 of factor V represent an interactive site for activated factor X (2002), Biochemistry, 41, 12715-12728.
[Rezaie 2001] Rezaie, A.R.; Yang, L. Probing the molecular basis of factor Xa specificity by mutagenesis of the serpin, antithrombin (2001), Biochim. Biophys. Acta, 1528, 167-176.
[Sperl 2000] Sperl, S.; Bergner, A.; Sturzebecher, J.; Magdolen, V.; Bode, W.; Moroder, L. Urethanyl-3-amidinophenylalanine derivatives as inhibitors of factor Xa. X-ray crystal structure of a trypsin/inhibitor complex and modeling studies (2000), Biol. Chem., 381, 321-329.
[Ibrahim 2001] Ibrahim, M.A.; Ghazy, A.H.M.; Maharem, T.M.; Khalil, M.I. Factor Xa (FXa) inhibitor from the nymphs of the camel tick Hyalomma dromedarii (2001), Comp. Biochem. Physiol. B, 130B, 501-512.
[Oliva 2003] Oliva, M.L.V.; Andrade, S.A.; Juliano, M.A.; Sallai, R.C.; Torquato, R.J.; Sampaio, M.U.; Pott, V.J.; Sampaio, C.A.M. Kinetic characterization of factor Xa binding using a quenched fluorescent substrate based on the reactive site of factor Xa inhibitor from Bauhinia ungulata seeds (2003), Curr. Med. Chem., 10, 1085-1093.
[Leadley 2001b] Leadley, R.J., Jr. Coagulation factor Xa inhibition: biological background and rationale (2001), Curr. Top. Med. Chem., 1, 151-159.
[Heran 2000] Heran, C.; Morgan, S.; Kasiewski, C.; Bostwick, J.; Bentley, R.; Klein, S.; Chu, V.; Brown, K.; Colussi, D.; Czekaj, M.; Perrone, M.; Leadley, R. Antithrombotic efficacy of RPR208566, a novel factor Xa inhibitor, in a rat model of carotid artery thrombosis (2000), Eur. J. Pharmacol., 389, 201-207.
[Kalafatis 2003] Kalafatis, M.; Beck, D.O.; Mann, K.G. Structural requirements for expression of factor Va activity (2003), J. Biol. Chem., 278, 33550-33561.
[Chan 2002] Chan, C.W.; Chan, M.W.; Liu, M.; Fung, L.; Cole, E.H.; Leibowitz, J.L.; Marsden, P.A.; Clark, D.A.; Levy, G.A. Kinetic analysis of a unique direct prothrombinase, fgl2, and identification of a serine residue critical for the prothrombinase activity (2002), J. Immunol., 168, 5170-5177.
[Li 2000] Li, Y.; Spencer, F.A.; Ball, S.; Becker, R.C. Inhibition of platelet-dependent prothrombinase activity and thrombin generation by glycoprotein IIb/IIIa receptor-directed antagonists: potential contributing mechanism of benefit in acute coronary syndromes (2000), J. Thromb. Thrombolysis, 10, 69-76.
[Lorentsen 2003] Lorentsen, R.H.; Moller, C.H.; Etzerodt, M.; Thogersen, H.C.; Holtet, T.L. Substrate turnover and inhibitor binding as selection parameters in directed evolution of blood coagulation factor Xa (2003), Org. Biomol. Chem., 1, 1657-1663.
[Nar 2001] Nar, H.; Bauer, M.; Schmid, A.; Stassen, J.M.; Wienen, W.; Priepke, H.W.M.; Kauffmann, I.K.; Ries, U.J.; Hauel, N.H. Structural basis for inhibition promiscuity of dual specific thrombin and factor Xa blood coagulation inhibitors (2001), Structure, 9, 29-37.
[Pejler 2000] Pejler, G.; Lunderius, C.; Tomasini-Johansson, B. Macrophages synthesize factor X and secrete factor X/Xa-containing prothrombinase activity into the surrounding medium (2000), Thromb. Haemost., 84, 429-435.
[Chu 2001] Chu, V.; Brown, K.; Colussi, D.; Gao, J.; Bostwick, J.; Kasiewski, C.; Bentley, R.; Morgan, S.; Guertin, K.; Pauls, H.W.; Gong, Y.; Zulli, A.; Perrone, M.H.; Dunwiddie, C.T.; Leadley, R.J. Pharmacological characterization of a novel factor Xa inhibitor, FXV673 (2001), Thromb. Res., 103, 309-324.
[Chu 2000] Chu, V.; Brown, K.; Colussi, D.; Choi, Y.M.; Green, D.; Pauls, H.W.; Spada, A.P.; Perrone, M.H.; Leadley, R.J.; Dunwiddie, C.T. In vitro characterization of a novel factor Xa inhibitor, RPR 130737 (2000), Thromb. Res., 99, 71-82.
[Gould 2005] Gould, W.R.; Cladera, E.; Harris, M.S.; Zhang, E.; Narasimhan, L.; Thorn, J.M.; Leadley, R.J. Co-crystal structure and inhibition of factor Xa by PD0313052 identifies structurally stabilized active site residues of factor Xa and prothrombinase (2005), Biochemistry, 44, 9280-9289.
[Ieko 2004] Ieko, M.; Tarumi, T.; Takeda, M.; Naito, S.; Nakabayashi, T.; Koike, T. Synthetic selective inhibitors of coagulation factor Xa strongly inhibit thrombin generation without affecting initial thrombin forming time necessary for platelet activation in hemostasis (2004), J. Thromb. Haemost., 2, 612-618.
[Tanaka 2005] Tanaka, M.; Arai, H.; Liu, N.; Nogaki, F.; Nomura, K.; Kasuno, K.; Oida, E.; Kita, T.; Ono, T. Role of coagulation factor Xa and protease-activated receptor 2 in human mesangial cell proliferation (2005), Kidney Int., 67, 2123-2133.
[Daubie 2006] Daubie, V.; Cauwenberghs, S.; Senden, N.H.; Pochet, R.; Lindhout, T.; Buurman, W.A.; Heemskerk, J.W. Factor Xa and thrombin evoke additive calcium and proinflammatory responses in endothelial cells subjected to coagulation (2006), Biochim. Biophys. Acta, 1763, 860-869.
[Fevig 2006] Fevig, J.M.; Cacciola, J.; Buriak, J.; Rossi, K.A.; Knabb, R.M.; Luettgen, J.M.; Wong, P.C.; Bai, S.A.; Wexler, R.R.; Lam, P.Y. Preparation of 1-(4-methoxyphenyl)-1H-pyrazolo[4,3-d]pyrimidin-7(6H)-ones as potent, selective and bioavailable inhibitors of coagulation factor Xa (2006), Bioorg. Med. Chem. Lett., 16, 3755-3760.
[Pinto 2006] Pinto, D.J.; Galemmo, R.A.; Quan, M.L.; Orwat, M.J.; Clark, C.; Li, R.; Wells, B.; Woerner, F.; Alexander, R.S.; Rossi, K.A.; Smallwood, A.; Wong, P.C.; Luettgen, J.M.; Rendina, A.R.; Knabb, R.M.; He, K.; Wexler, R.R.; Lam, P.Y. Discovery of potent, efficacious, and orally bioavailable inhibitors of blood coagulation factor Xa with neutral P1 moieties (2006), Bioorg. Med. Chem. Lett., 16, 5584-5589.
[Nagata 2007] Nagata, T.; Yoshino, T.; Haginoya, N.; Yoshikawa, K.; Isobe, Y.; Furugohri, T.; Kanno, H. Cycloalkanediamine derivatives as novel blood coagulation factor Xa inhibitors (2007), Bioorg. Med. Chem. Lett., 17, 4683-4688.
[Smallheer 2008] Smallheer, J.M.; Wang, S.; Laws, M.L.; Nakajima, S.; Hu, Z.; Han, W.; Jacobson, I.; Luettgen, J.M.; Rossi, K.A.; Rendina, A.R.; Knabb, R.M.; Wexler, R.R.; Lam, P.Y.; Quan, M.L. Sulfonamidolactam inhibitors of coagulation factor Xa (2008), Bioorg. Med. Chem. Lett., 18, 2428-2433.
[Norstrom 2006] Norstrom, E.A.; Tran, S.; Steen, M.; Dahlbaeck, B. Effects of factor Xa and protein S on the individual activated protein C-mediated cleavages of coagulation factor Va (2006), J. Biol. Chem., 281, 31486-31494.
[Nomura 2007] Nomura, K.; Liu, N.; Nagai, K.; Hasegawa, T.; Kobayashi, I.; Nogaki, F.; Tanaka, M.; Arai, H.; Fukatsu, A.; Kita, T.; Ono, T. Roles of coagulation pathway and factor Xa in rat mesangioproliferative glomerulonephritis (2007), Lab. Invest., 87, 150-160.
[Sun 2009] Sun, W.; Eriksson, A.S.; Schedin-Weiss, S. Heparin enhances the inhibition of factor Xa by protein C inhibitor in the presence but not in the absence of Ca2+ (2009), Biochemistry, 48, 1094-1098.
[Joo 2009] Joo, S.S.; Won, T.J.; Kim, J.S.; Yoo, Y.M.; Tak, E.S.; Park, S.Y.; Park, H.Y.; Hwang, K.W.; Park, S.C.; Lee, D.I. Inhibition of coagulation activation and inflammation by a novel Factor Xa inhibitor synthesized from the earthworm Eisenia andrei (2009), Biol. Pharm. Bull., 32, 253-258.
[Nagata 2009] Nagata, T.; Yoshino, T.; Haginoya, N.; Yoshikawa, K.; Nagamochi, M.; Kobayashi, S.; Komoriya, S.; Yokomizo, A.; Muto, R.; Yamaguchi, M.; Osanai, K.; Suzuki, M.; Kanno, H. Discovery of N-[(1R,2S,5S)-2-{[(5-chloroindol-2-yl)carbonyl]amino}-5-(dimethylcarbamoyl)cyclohexyl]-5-methyl-4,5,6,7-tetrahydrothiazolo[5,4-c]pyridine-2-carboxamide hydrochloride: a novel, potent and orally active direct inhibitor of factor Xa (2009), Bioorg. Med. Chem., 17, 1193-1206.
[Chattopadhyay 2009] Chattopadhyay, R.; Iacob, R.; Sen, S.; Majumder, R.; Tomer, K.B.; Lentz, B.R. Functional and structural characterization of factor Xa dimer in solution (2009), Biophys. J., 96, 974-986.
[Coggin 2008] Coggin, M.H.; Srapionian, R.M.; Brecher, A.S.; Galoyan, A.A. Comparative effects of atrial polypeptide and neurohormone C on the interaction of factor Xa with antithrombin III (2008), Blood Coagul. Fibrinolysis, 19, 645-651.
[Lapikova 2008] Lapikova, E.S.; Drozd, N.N.; Tolstenkov, A.S.; Makarov, V.A.; Zvyagintseva, T.N.; Shevchenko, N.M.; Bakunina, I.U.; Besednova, N.N.; Kuznetsova, T.A. Inhibition of thrombin and factor Xa by Fucus evanescens fucoidan and its modified analogs (2008), Bull. Exp. Biol. Med., 146, 328-333.
[Wong 2008a] Wong, P.C.; Watson, C.A.; Crain, E.J. Arterial antithrombotic and bleeding time effects of apixaban, a direct factor Xa inhibitor, in combination with antiplatelet therapy in rabbits (2008), J. Thromb. Haemost., 6, 1736-1741.
[Mueller 2008] Mueller, J.; Freitag, D.; Mayer, G.; Poetzsch, B. Anticoagulant characteristics of HD1-22, a bivalent aptamer that specifically inhibits thrombin and prothrombinase (2008), J. Thromb. Haemost., 6, 2105-2112.
[Wong 2008b] Wong, P.C.; Crain, E.J.; Xin, B.; Wexler, R.R.; Lam, P.Y.; Pinto, D.J.; Luettgen, J.M.; Knabb, R.M. Apixaban, an oral, direct and highly selective factor Xa inhibitor: in vitro, antithrombotic and antihemostatic studies (2008), J. Thromb. Haemost., 6, 820-829.
[Turpie 2009] Turpie, A.G.; Bauer, K.A.; Davidson, B.L.; Fisher, W.D.; Gent, M.; Huo, M.H.; Sinha, U.; Gretler, D.D.; Gretler, D.D. A randomized evaluation of betrixaban, an oral factor Xa inhibitor, for prevention of thromboembolic events after total knee replacement (EXPERT) (2009), Thromb. Haemost., 101, 68-76.
[Bukys 2008] Bukys, M.A.; Orban, T.; Kim, P.Y.; Nesheim, M.E.; Kalafatis, M. The interaction of fragment 1 of prothrombin with the membrane surface is a prerequisite for optimum expression of factor Va cofactor activity within prothrombinase (2008), Thromb. Haemost., 99, 511-522.
[Quan 2010] Quan, M.L.; Pinto, D.J.; Rossi, K.A.; Sheriff, S.; Alexander, R.S.; Amparo, E.; Kish, K.; Knabb, R.M.; Luettgen, J.M.; Morin, P.; Smallwood, A.; Woerner, F.J.; Wexler, R.R. Phenyltriazolinones as potent factor Xa inhibitors (2010), Bioorg. Med. Chem. Lett., 20, 1373-1377.
[Zikria 2009] Zikria, J.C.; Ansell, J. Oral anticoagulation with factor Xa and thrombin inhibitors: on the threshold of change (2009), Curr. Opin. Hematol., 16, 347-356.
[Wang 2010] Wang, L.; Zhang, D.; Raghavan, N.; Yao, M.; Ma, L.; Frost, C.E.; Frost, C.A.; Maxwell, B.D.; Chen, S.Y.; He, K.; Goosen, T.C.; Humphreys, W.G.; Grossman, S.J. In vitro assessment of metabolic drug-drug interaction potential of apixaban through cytochrome P450 phenotyping, inhibition, and induction studies (2010), Drug Metab. Dispos., 38, 448-458.
[de Candia 2009a] de Candia, M.; Lopopolo, G.; Altomare, C. Novel factor Xa inhibitors: a patent review (2009), Expert Opin. Ther. Pat., 19, 1535-1580.
[Perzborn 2009] Perzborn, E. Factor Xa inhibitors - new anticoagulants for secondary haemostasis (2009), Hamostaseologie, 29, 260-267.
[Imberti 2009] Imberti, D.; DallAsta, C.; Pierfranceschi, M.G. Oral factor Xa inhibitors for thromboprophylaxis in major orthopedic surgery: a review (2009), Intern. Emerg. Med., 4, 471-477.
[Steffel 2009] Steffel, J.; Luescher, T.F. Novel anticoagulants in clinical development: focus on factor Xa and direct thrombin inhibitors (2009), J. Cardiovasc. Med., 10, 616-623.
[Chandrasekaran 2009] Chandrasekaran, V.; Lee, C.J.; Lin, P.; Duke, R.E.; Pedersen, L.G. A computational modeling and molecular dynamics study of the Michaelis complex of human protein Z-dependent protease inhibitor (ZPI) and factor Xa (FXa) (2009), J. Mol. Model., 15, 897-911.
[Veyrat-Follet 2009] Veyrat-Follet, C.; Vivier, N.; Trellu, M.; Dubruc, C.; Sanderink, G.J. The pharmacokinetics of idraparinux, a long-acting indirect factor Xa inhibitor: population pharmacokinetic analysis from phase III clinical trials (2009), J. Thromb. Haemost., 7, 559-565.
[Roser-Jones 2010] Roser-Jones, C.; Becker, R.C. Apixaban: an emerging oral factor Xa inhibitor (2010), J. Thromb. Thrombolysis, 29, 141-146.
[Zhang 2010] Zhang, D.; He, K.; Raghavan, N.; Wang, L.; Crain, E.J.; He, B.; Xin, B.; Luettgen, J.M.; Wong, P.C. Metabolism, pharmacokinetics and pharmacodynamics of the factor Xa inhibitor apixaban in rabbits (2010), J. Thromb. Thrombolysis, 29, 70-80.
[Yoshikawa 2011] Yoshikawa, K.; Yoshino, T.; Yokomizo, Y.; Uoto, K.; Naito, H.; Kawakami, K.; Mochizuki, A.; Nagata, T.; Suzuki, M.; Kanno, H.; Takemura, M.; Ohta, T. Design, synthesis and SAR of novel ethylenediamine and phenylenediamine derivatives as factor Xa inhibitors (2011), Bioorg. Med. Chem. Lett., 21, 2133-2140.
[Kroh 2011] Kroh, H.K.; Panizzi, P.; Tchaikovski, S.; Baird, T.R.; Wei, N.; Krishnaswamy, S.; Tans, G.; Rosing, J.; Furie, B.; Furie, B.C.; Bock, P.E. Active site-labeled prothrombin inhibits prothrombinase in vitro and thrombosis in vivo (2011), J. Biol. Chem., 286, 23345-23356.
[Pinto 2010] Pinto, D.; Smallheer, J.; Cheney, D.; Knabb, R.; Wexler, R. Factor Xa inhibitors: Next-generation antithrombotic agents (2010), J. Med. Chem., 53, 6243-6274.
[Ishihara 2015] Ishihara, T.; Koga, Y.; Iwatsuki, Y.; Hirayama, F. Identification of potent orally active factor Xa inhibitors based on conjugation strategy and application of predictable fragment recommender system (2015), Bioorg. Med. Chem., 23, 277-289.
[Lechtenberg 2013] Lechtenberg, B.C.; Murray-Rust, T.A.; Johnson, D.J.; Adams, T.E.; Krishnaswamy, S.; Camire, R.M.; Huntington, J.A. Crystal structure of the prothrombinase complex from the venom of Pseudonaja textilis (2013), Blood, 122, 2777-2783.
[Oe 2016] Oe, Y.; Hayashi, S.; Fushima, T.; Sato, E.; Kisu, K.; Sato, H.; Ito, S.; Takahashi, N. Coagulation factor Xa and protease-activated receptor 2 as novel therapeutic targets for diabetic nephropathy (2016), Arterioscler. Thromb. Vasc. Biol., 36, 1525-1533 .
[Yang 2015] Yang, J.; Su, G.; Ren, Y.; Chen, Y. Synthesis of 3,4-diaminobenzoyl derivatives as factor Xa inhibitors (2015), Eur. J. Med. Chem., 101, 41-51 .
[Verhoef 2017] Verhoef, D.; Visscher, K.M.; Vosmeer, C.R.; Cheung, K.L.; Reitsma, P.H.; Geerke, D.P.; Bos, M.H.A. Engineered factor Xa variants retain procoagulant activity independent of direct factor Xa inhibitors (2017), Nat. Commun., 8, 528 .
[Gera 2018] Gera, O.; Bushi, D.; Ben Shimon, M.; Artan-Furman, A.; Harnof, S.; Maggio, N.; Dori, A.; Chapman, J.; Shavit-Stein, E. Local regulation of thrombin activity by factor Xa in peripheral nerve Schwann cells (2018), Neuroscience, 371, 445-454 .